Relations of Homo sapiens FOLR2 in Comparative Toxicogenomics Database, through Pathway Commons
Gene-to-gene relations here were derived automatically, often by joining two papers through a shared chemical. They need not mean that one gene acts on the other.

FOLR2 has its state changed by ALDH1A1 [PMID 16740727, 27793605]; ALDH1A2 [PMID 10862743, 12547725, 16166285, 16368932, 16740727, 16818722 and 4 more]; ALDH1A3 [PMID 16207763, 16740727, 16836633, 17473173, 17526768, 18831967 and 1 more]; CYP26A1 [PMID 16740727, 18059332]; CYP26B1 [PMID 16740727, 29379198]; DHFR [PMID 21310277, 21879757]; FOLR1 [PMID 19732866, 21879757]; HCAR2 [PMID 16386710, 16740727]; HCAR3 [PMID 16386710, 16740727]; HMOX1 [PMID 16740727, 21660147]; MTHFR [PMID 16621645, 16690736, 17115185, 21869730, 21879757]; PPARG [PMID 16740727]; PTGDS [PMID 16386710, 16740727]; PTGS1 [PMID 16386710, 16740727]; RDH10 [PMID 16740727, 16982809]; SDR16C5 [PMID 16740727, 27793605]; SLC19A1 [PMID 16750224, 16900951, 17325736, 21879757].
FOLR2 is affected by aflatoxin B1 [PMID 27153756]; all-trans-retinoic acid [PMID 16740727]; cadmium atom [PMID 24376830]; clothianidin [PMID 31626844]; folic acid [PMID 16740727, 17616776, 21879757]; medroxyprogesterone acetate [PMID 20843944]; romidepsin [PMID 16740727]; tebuconazole [PMID 30458266]; trichostatin A [PMID 16740727]; valproic acid [PMID 16740727].
FOLR2 is in a complex with RARA; RARB; RARG; SP1.